RHEA:16437: glutathione transferase

Enzyme classification: EC 2.5.1.18, glutathione transferase
Equation: RX + glutathione = an S-substituted glutathione + a halide anion + H(+)
Left side:
- RX [organohalogen compound]: CHEBI:17792; formula RX, charge 0; SMILES **
- glutathione [glutathionate(1−)]: CHEBI:57925; formula C10H16N3O6S, charge -1; SMILES [NH3+][C@@H](CCC(=O)N[C@@H](CS)C(=O)NCC(=O)[O-])C(=O)[O-]
Right side:
- an S-substituted glutathione [S-substituted glutathione(1−)]: CHEBI:90779; formula C10H15N3O6SR, charge -1; SMILES *SC[C@H](NC(=O)CC[C@H]([NH3+])C(=O)[O-])C(=O)NCC(=O)[O-]
- a halide anion [halide anion]: CHEBI:16042; formula X, charge -1; SMILES [*-]
- H(+) [hydron]: CHEBI:15378; formula H, charge 1; SMILES [H+]
Reaction SMILES (left to right): **.[NH3+][C@@H](CCC(=O)N[C@@H](CS)C(=O)NCC(=O)[O-])C(=O)[O-]>>*SC[C@H](NC(=O)CC[C@H]([NH3+])C(=O)[O-])C(=O)NCC(=O)[O-].[*-].[H+]
Status: approved, chemically balanced.
Gene Ontology function: GO:0004364 glutathione transferase activity
Cross-references: MetaCyc GSHTRAN-RXN; KEGG R03522
General form of 1 reaction(s):
- 1-chloro-2,4-dinitrobenzene + glutathione = 2,4-dinitrophenyl-S-glutathione + chloride + H(+) (RHEA:51220)

Enzymes curated in Swiss-Prot (331 proteins, 99 organisms):
- Anopheles gambiae (African malaria mosquito): GstD7, Glutathione S-transferase D7 (O76483; by similarity); GstD1, Glutathione S-transferase 1, isoform A (O77462; by similarity); GstD1, Glutathione S-transferase 1, isoform B (O77473; by similarity); GstS1, Glutathione S-transferase (P46428); GstD1, Glutathione S-transferase 1, isoform C (Q93112; experimental; PMID:9164846); GstD1, Glutathione S-transferase 1, isoform D (Q93113; experimental; PMID:9164846); GstD2, Glutathione S-transferase 2 (Q94999)
- Arabidopsis thaliana (Mouse-ear cress): GSTU21, Glutathione S-transferase U21 (F4IA73); TCHQD, Glutathione S-transferase TCHQD (O80662); GSTF9, Glutathione S-transferase F9 (O80852; experimental; PMID:12090627, PMID:16538523); GSTF6, Glutathione S-transferase F6 (P42760); GSTF10, Glutathione S-transferase F10 (P42761; experimental; PMID:12090627); Glutathione S-transferase PM239X14 (P42769); GSTU5, Glutathione S-transferase U5 (P46421); GSTF2, Glutathione S-transferase F2 (P46422); GSTL1, Glutathione S-transferase L1 (Q6NLB0); GSTU12, Glutathione S-transferase U12 (Q6NMS0); GSTF4, Glutathione S-transferase F4 (Q84TK0); GSTU22, Glutathione S-transferase U22 (Q8GYM1); GSTT2, Glutathione S-transferase T2 (Q8L727); GSTU20, Glutathione S-transferase U20 (Q8L7C9; experimental; PMID:17220357, PMID:28223489); DHAR3, Glutathione S-transferase DHAR3, chloroplastic (Q8LE52; experimental; PMID:12077129); GSTF8, Glutathione S-transferase F8, chloroplastic (Q96266); GSTF11, Glutathione S-transferase F11 (Q96324; by similarity); GSTF14, Glutathione S-transferase F14 (Q9C6C8; by similarity); GSTU28, Glutathione S-transferase U28 (Q9C8M3); GSTU10, Glutathione S-transferase U10 (Q9CA57); GSTU11, Glutathione S-transferase U11 (Q9CAS6); GSTF12, Glutathione S-transferase F12 (Q9FE46; by similarity); DHAR4, Probable glutathione S-transferase DHAR4 (Q9FG59; curator inference); GSTT3, Glutathione S-transferase T3 (Q9FHE1); DHAR2, Glutathione S-transferase DHAR2 (Q9FRL8; experimental; PMID:12077129); GSTU13, Glutathione S-transferase U13 (Q9FUS6); GSTU17, Glutathione S-transferase U17 (Q9FUS8); GSTU18, Glutathione S-transferase U18 (Q9FUS9); GSTU9, Glutathione S-transferase U9 (Q9FUT0); GSTU14, Glutathione S-transferase U14 (Q9FUT1); DHAR1, Glutathione S-transferase DHAR1, mitochondrial (Q9FWR4; experimental; PMID:12077129); GSTU15, Glutathione S-transferase U15 (Q9LQ48); GSTL3, Glutathione S-transferase L3 (Q9LZ06); GSTU27, Glutathione S-transferase U27 (Q9LZG7); GSTF13, Glutathione S-transferase F13 (Q9LZI9); GSTL2, Glutathione S-transferase L2, chloroplastic (Q9M2W2); GSTU23, Glutathione S-transferase U23 (Q9M9F1); GSTU24, Glutathione S-transferase U24 (Q9SHH6); GSTU25, Glutathione S-transferase U25 (Q9SHH7); GSTU26, Glutathione S-transferase U26 (Q9SHH8); GSTF3, Glutathione S-transferase F3 (Q9SLM6); GSTU8, Glutathione S-transferase U8 (Q9SR36); GSTF7, Glutathione S-transferase F7 (Q9SRY5; by similarity); GSTF5, Glutathione S-transferase F5 (Q9SRY6); GSTU16, Glutathione S-transferase U16 (Q9XIF8); GSTT1, Glutathione S-transferase T1 (Q9ZRT5); GSTU19, Glutathione S-transferase U19 (Q9ZRW8); GSTZ1, Glutathione S-transferase Z1 (Q9ZVQ3); GSTZ2, Glutathione S-transferase Z2 (Q9ZVQ4); GSTU7, Glutathione S-transferase U7 (Q9ZW24); GSTU6, Glutathione S-transferase U6 (Q9ZW26); GSTU4, Glutathione S-transferase U4 (Q9ZW27); GSTU3, Glutathione S-transferase U3 (Q9ZW28); GSTU2, Glutathione S-transferase U2 (Q9ZW29); GSTU1, Glutathione S-transferase U1 (Q9ZW30)
- Asaphis dichotoma: Glutathione S-transferase (P83246; experimental; PMID:12139969)
- Aspergillus fumigatus (strain ATCC MYA-4609 / CBS 101355 / FGSC A1100 / Af293) (Neosartorya fumigata): gliG, Glutathione S-transferase gliG (A4GYZ0; experimental; PMID:21513890, PMID:21749092)
- Aspergillus terreus (strain NIH 2624 / FGSC A1156): ataIMG, Trimodular acetylaranotin synthesis protein ataIMG (Q0CS62; experimental; PMID:23586797)
- Brucella anthropi (Ochrobactrum anthropi): gst, Glutathione S-transferase (P81065; experimental; PMID:18076047)
- Bufo bufo (European toad) (Rana bufo): Glutathione S-transferase P 1 (P81942); Glutathione S-transferase P 2 (P83325; experimental; PMID:12127579)
- Drosophila melanogaster (Fruit fly): GstD1, Glutathione S-transferase D1 (P20432; experimental; PMID:20417639, PMID:22082028); GstS1, Glutathione S-transferase S1 (P41043; experimental; PMID:12547198, PMID:22082028); GstE14, Glutathione S-transferase E14 (Q7JYX0; experimental; PMID:22082028); GstD7, Glutathione S-transferase D7 (Q9VG93; experimental; PMID:22082028); GstD6, Glutathione S-transferase D6 (Q9VG94; experimental; PMID:22082028); GstD5, Glutathione S-transferase D5 (Q9VG95; experimental; PMID:22082028); GstD4, Glutathione S-transferase D4 (Q9VG96; experimental; PMID:22082028); GstD2, Glutathione S-transferase D2 (Q9VG98; experimental; PMID:22082028); GstZ2, Probable maleylacetoacetate isomerase 2 (Q9VHD2; experimental; PMID:22082028); GstZ1, Probable maleylacetoacetate isomerase 1 (Q9VHD3; experimental; PMID:22082028)
- Escherichia coli (strain K12): gstA, Glutathione S-transferase GstA (P0A9D2; experimental; PMID:18778244, PMID:2185038, PMID:7798255); gstB, Glutathione S-transferase GstB (P0ACA7; experimental; PMID:20921376); yfcF, Glutathione S-transferase YfcF (P77544; experimental; PMID:17018556)
- Gallus gallus (Chicken): HPGDS, Hematopoietic prostaglandin D synthase (O73888; experimental; PMID:9657971); GSTT1, Glutathione S-transferase theta-1 (P20135); GSTM2, Glutathione S-transferase 2 (P20136; physiological direction left-to-right; experimental; PMID:10903867); Glutathione S-transferase 5 (P20137); Glutathione S-transferase 3 (P26697; physiological direction left-to-right; by similarity); Glutathione S-transferase (Q08392; physiological direction left-to-right; by similarity); Glutathione S-transferase (Q08393)
- Glycine max (Soybean) (Glycine hispida): HSP26-A, Probable glutathione S-transferase (P32110); GST3, Glutathione S-transferase 3 (P46417; experimental; PMID:10666306)
- Homo sapiens (Human): GSTT4, Glutathione S-transferase theta-4 (A0A1W2PR19; by similarity); GSTA4, Glutathione S-transferase A4 (O15217; physiological direction left-to-right; experimental; PMID:10329152, PMID:9461507); GSTZ1, Maleylacetoacetate isomerase (O43708; experimental; PMID:10739172); LANCL1, Glutathione S-transferase LANCL1 (O43813; by similarity); HPGDS, Hematopoietic prostaglandin D synthase (O60760; experimental; PMID:10824118, PMID:11672424, PMID:15113825); GSTA1, Glutathione S-transferase A1 (P08263; physiological direction left-to-right; experimental; PMID:20606271); GSTA2, Glutathione S-transferase A2 (P09210; physiological direction left-to-right; experimental; PMID:15077012); GSTP1, Glutathione S-transferase P (P09211; physiological direction left-to-right; experimental; PMID:1540159, PMID:1567427, PMID:8433974); GSTM1, Glutathione S-transferase Mu 1 (P09488; physiological direction left-to-right; experimental; PMID:16548513); GSTT2, Glutathione S-transferase theta-2 (P0CG29; experimental; PMID:1417752); GSTT2B, Glutathione S-transferase theta-2B (P0CG30; experimental; PMID:1417752); MGST1, Microsomal glutathione S-transferase 1 (P10620; physiological direction left-to-right; by similarity); GSTM3, Glutathione S-transferase Mu 3 (P21266; physiological direction left-to-right; experimental; PMID:10587441, PMID:2345169, PMID:8218382, PMID:8373352); GSTM2, Glutathione S-transferase Mu 2 (P28161; physiological direction left-to-right; experimental; PMID:16549767); GSTT1, Glutathione S-transferase theta-1 (P30711; experimental; PMID:16298388, PMID:20097269); GSTM5, Glutathione S-transferase Mu 5 (P46439; physiological direction left-to-right; experimental; PMID:10587441); GSTO1, Glutathione S-transferase omega-1 (P78417; experimental; PMID:10783391, PMID:11511179, PMID:17226937, PMID:18028863, PMID:21106529); GSTM4, Glutathione S-transferase Mu 4 (Q03013; experimental; PMID:8203914, PMID:8373352); GSTA3, Glutathione S-transferase A3 (Q16772; physiological direction left-to-right; by similarity); GSTA5, Glutathione S-transferase A5 (Q7RTV2; physiological direction left-to-right; experimental; PMID:19664689); MGST2, Microsomal glutathione S-transferase 2 (Q99735; experimental; PMID:23409838, PMID:26066610, PMID:8703034); GSTO2, Glutathione S-transferase omega-2 (Q9H4Y5; experimental; PMID:15970797, PMID:22522127); GSTK1, Glutathione S-transferase kappa 1 (Q9Y2Q3; experimental; PMID:14709161, PMID:14742434)
- Hyoscyamus muticus (Egyptian henbane): Glutathione S-transferase (P46423; experimental; PMID:8108497)
- Hypomyces subiculosus (Nectria subiculosa): hpm2, Glutathione S-transferase hmp2 (B3FWR8; experimental; PMID:18567690)
- Lactiplantibacillus plantarum (Lactobacillus plantarum): Glutathione S-transferase (C0HLL7; experimental; PMID:32181246)
- Mus musculus (Mouse): Mgst2, Microsomal glutathione S-transferase 2 (A2RST1; by similarity); Gsto1, Glutathione S-transferase omega-1 (O09131; by similarity); Gstm6, Glutathione S-transferase Mu 6 (O35660); Lancl1, Glutathione S-transferase LANCL1 (O89112; experimental; PMID:25158856); Gsta2, Glutathione S-transferase A2 (P10648; physiological direction left-to-right; by similarity); Gstm1, Glutathione S-transferase Mu 1 (P10649; physiological direction left-to-right; by similarity); Gsta1, Glutathione S-transferase A1 (P13745; physiological direction left-to-right; by similarity); Gstm2, Glutathione S-transferase Mu 2 (P15626; physiological direction left-to-right; by similarity); Gstp1, Glutathione S-transferase P 1 (P19157; physiological direction left-to-right; by similarity); Gstm3, Glutathione S-transferase Mu 3 (P19639; physiological direction left-to-right; by similarity); Gsta4, Glutathione S-transferase A4 (P24472; physiological direction left-to-right; experimental; PMID:10508391); Gsta3, Glutathione S-transferase A3 (P30115; physiological direction left-to-right; by similarity); Gstp2, Glutathione S-transferase P 2 (P46425); Gstm5, Glutathione S-transferase Mu 5 (P48774; physiological direction left-to-right; by similarity); Gstt2, Glutathione S-transferase theta-2 (Q61133; by similarity); Gstt1, Glutathione S-transferase theta-1 (Q64471; experimental; PMID:20097269); Gstm7, Glutathione S-transferase Mu 7 (Q80W21; by similarity); Gsto2, Glutathione S-transferase omega-2 (Q8K2Q2; by similarity); Gstm4, Glutathione S-transferase Mu 4 (Q8R5I6; experimental; PMID:12069689); Mgst1, Microsomal glutathione S-transferase 1 (Q91VS7; physiological direction left-to-right; by similarity); Gstt3, Glutathione S-transferase theta-3 (Q99L20; experimental; PMID:12038961); Gstt4, Glutathione S-transferase theta-4 (Q9D4P7; by similarity); Gstk1, Glutathione S-transferase kappa 1 (Q9DCM2; experimental; PMID:12720545); Hpgds, Hematopoietic prostaglandin D synthase (Q9JHF7; experimental; PMID:10824118); Gstz1, Maleylacetoacetate isomerase (Q9WVL0)
- Nototodarus sloanii (Wellington flying squid) (Ommastrephes sloanei): Glutathione S-transferase (P46088; experimental; PMID:7727393)
- Plasmodium falciparum (isolate 3D7): GST, Glutathione S-transferase (Q8ILQ7; experimental; PMID:12108547, PMID:12387854, PMID:14623980, PMID:15888443)
- Pseudomonas fluorescens: Glutathione S-transferase (P83001; experimental; PMID:11900268)
- Pseudomonas putida (Arthrobacter siderocapsulatus): Glutathione S-transferase (P82996; experimental; PMID:11900268)
- Pseudomonas putida (strain ATCC 700007 / DSM 6899 / JCM 31910 / BCRC 17059 / LMG 24140 / F1): Pput_0205, Glutathione S-transferase (P82998; experimental; PMID:11900268)
- Pseudomonas sp. (strain CF600): Glutathione S-transferase (P82997; experimental; PMID:11900268)
- Pseudomonas sp. (strain M1): Glutathione S-transferase (P82999; experimental; PMID:11900268); Glutathione S-transferase (P83000; experimental; PMID:11900268)
- Rattus norvegicus (Rat): Hpgds, Hematopoietic prostaglandin D synthase (O35543; experimental; PMID:10871602, PMID:11672424, PMID:9323136); Gsta1, Glutathione S-transferase alpha-1 (P00502; physiological direction left-to-right; by similarity); Gsta2, Glutathione S-transferase alpha-2 (P04903; physiological direction left-to-right; by similarity); Gsta3, Glutathione S-transferase alpha-3 (P04904; physiological direction left-to-right; experimental; PMID:8051171); Gstm1, Glutathione S-transferase Mu 1 (P04905; physiological direction left-to-right; experimental; PMID:8110735, PMID:8664265); Gstp1, Glutathione S-transferase P (P04906; physiological direction left-to-right; by similarity); Gstm7, Glutathione S-transferase Mu 7 (P08009; by similarity); Gstm2, Glutathione S-transferase Mu 2 (P08010; physiological direction left-to-right; by similarity); Mgst1, Microsomal glutathione S-transferase 1 (P08011; physiological direction left-to-right; experimental; PMID:11106493, PMID:16314419, PMID:16806268); Gsta4, Glutathione S-transferase alpha-4 (P14942; physiological direction left-to-right; by similarity); Gstk1, Glutathione S-transferase kappa 1 (P24473; experimental; PMID:14717589); Gstt2, Glutathione S-transferase theta-2 (P30713; experimental; PMID:2114406); Gsta5, Glutathione S-transferase alpha-5 (P46418; physiological direction left-to-right; experimental; PMID:8051171); Gstz1, Maleylacetoacetate isomerase (P57113; experimental; PMID:9531472); Gstt1, Glutathione S-transferase theta-1 (Q01579; experimental; PMID:20097269); Gstt4, Glutathione S-transferase theta-4 (Q4V8E6; by similarity); Gstm4, Glutathione S-transferase Mu 4 (Q5BK56; by similarity); Gsto2, Glutathione S-transferase omega-2 (Q6AXV9; by similarity); Gsta6, Glutathione S-transferase A6 (Q6AXY0); Lancl1, Glutathione S-transferase LANCL1 (Q9QX69; by similarity); Gstm5, Glutathione S-transferase Mu 5 (Q9Z1B2; physiological direction left-to-right; experimental; PMID:9545290); Gsto1, Glutathione S-transferase omega-1 (Q9Z339; by similarity)
- Saccharomyces cerevisiae (strain ATCC 204508 / S288c) (Baker's yeast): GRX2, Glutaredoxin-2 (P17695; experimental; PMID:12684511); GRX1, Glutaredoxin-1 (P25373; experimental; PMID:12684511); ECM4, Glutathione S-transferase omega-like 2 (P36156; experimental; PMID:16709151); GTT1, Glutathione S-transferase 1 (P40582); GTO1, Glutathione S-transferase omega-like 1 (P48239; experimental; PMID:16709151); GTO3, Glutathione S-transferase omega-like 3 (Q04806; experimental; PMID:16709151); GTT2, Glutathione S-transferase 2 (Q12390; experimental; PMID:19851333)
- Schistosoma haematobium (Blood fluke): Glutathione S-transferase class-mu 28 kDa isozyme (P30113; experimental; PMID:12939136, PMID:16777141)
- Tyrophagus putrescentiae (Mold mite) (Acarus putrescentiae): Glutathione S-transferase (M1RIR6; experimental; PMID:23365207)
- Xenopus laevis (African clawed frog): gstp1, Glutathione S-transferase P 1 (Q8JFZ2; physiological direction left-to-right; experimental; PMID:12710888)
- Zea mays (Maize): GST3, Glutathione S-transferase 3 (P04907; experimental; PMID:3277162, PMID:3532034); GST1, Glutathione S-transferase 1 (P12653); GST4, Glutathione S-transferase 4 (P46420); BZ2, Probable glutathione S-transferase BZ2 (P50472); Glutathione transferase GST 23 (Q9FQA3)
- Alternaria alternata (Alternaria rot fungus) (Torula alternata): Glutathione-S-transferase (Q6R4B4)
- Antechinus stuartii (Brown marsupial mouse): Glutathione S-transferase (P80894; physiological direction left-to-right; by similarity)
- Aplysia californica (California sea hare): Probable glutathione transferase (P81124; by similarity)
- Ascaris suum (Pig roundworm) (Ascaris lumbricoides): GST1, Glutathione S-transferase 1 (P46436); GST2, Glutathione S-transferase 2 (P48429)
- Aspergillus oryzae (strain ATCC 42149 / RIB 40) (Yellow koji mold): aclG, Glutathione S-transferase aclG (Q2UPB2; by similarity)
- Blattella germanica (German cockroach) (Blatta germanica): Glutathione S-transferase (O18598)
- Bos taurus (Bovine): LANCL1, Glutathione S-transferase LANCL1 (F1MVX2; by similarity); GSTA2, Glutathione S-transferase A2 (O18879; physiological direction left-to-right; by similarity); GSTP1, Glutathione S-transferase P (P28801; physiological direction left-to-right; by similarity); GSTA1, Glutathione S-transferase A1 (Q28035; physiological direction left-to-right; by similarity); MGST2, Microsomal glutathione S-transferase 2 (Q2KJG4; by similarity); GSTT1, Glutathione S-transferase theta-1 (Q2NL00); GSTA4, Glutathione S-transferase A4 (Q5E9G0; physiological direction left-to-right; by similarity); MGST1, Microsomal glutathione S-transferase 1 (Q64L89; physiological direction left-to-right; by similarity); GSTM1, Glutathione S-transferase Mu 1 (Q9N0V4; physiological direction left-to-right; by similarity)
- Brassica oleracea var. italica (Broccoli): Glutathione S-transferase (P48438)
- Caenorhabditis briggsae: gsto-2, Probable glutathione transferase omega-2 (A8XT16)
- Caenorhabditis elegans: gst-2, Glutathione S-transferase 2 (O16115; by similarity); gst-3, Glutathione S-transferase 3 (O16116; by similarity); gst-1, Glutathione S-transferase P (P10299; physiological direction left-to-right; by similarity); gsto-2, Probable glutathione transferase omega-2 (P34277); gsto-1, Glutathione transferase omega-1 (P34345; by similarity); gst-6, Probable glutathione S-transferase 6 (P91252; by similarity); gst-7, Probable glutathione S-transferase 7 (P91253; by similarity); gst-8, Probable glutathione S-transferase 8 (P91254; by similarity); gst-5, Probable glutathione S-transferase 5 (Q09596); gst-36, Probable glutathione S-transferase gst-36 (Q09607); gstk-1, Glutathione S-transferase kappa 1 (Q09652); gstk-2, Glutathione s-transferase kappa 2 (Q18973); gst-4, Glutathione S-transferase 4 (Q21355; by similarity); gst-9, Probable glutathione S-transferase 9 (Q21743; by similarity); gst-10, Glutathione S-transferase P 10 (Q9N4X8; by similarity)
- Capra hircus (Goat): GSTP1, Glutathione S-transferase P (Q9TTY8; physiological direction left-to-right; by similarity)
- Cavia porcellus (Guinea pig): GSTM1, Glutathione S-transferase B (P16413; physiological direction left-to-right; by similarity); Glutathione S-transferase A (P81706; physiological direction left-to-right; by similarity)
- Claviceps purpurea (strain 20.1) (Ergot fungus) (Sphacelia segetum): tcpG, Glutathione S-transferase tcpG (M1W426; curator inference; PMID:27390873)
- Clonostachys rogersoniana: verG, Glutathione S-transferase verG (A0A1U9YI21; by similarity)
- Coccidioides immitis (strain RS) (Valley fever fungus): CIMG_01314, Probable glutathione S-transferase (D2YW48)
- Cricetulus longicaudatus (Long-tailed dwarf hamster): GSTP1, Glutathione S-transferase P (P46424; physiological direction left-to-right; by similarity); Glutathione S-transferase Y1 (Q00285)
- Danio rerio (Zebrafish) (Brachydanio rerio): lancl1, Glutathione S-transferase LANCL1 (Q90ZL2; by similarity)
- Dermatophagoides pteronyssinus (European house dust mite): Glutathione S-transferase (P46419)
- Dianthus caryophyllus (Carnation) (Clove pink): GST1, Glutathione S-transferase 1 (P28342); GST2, Glutathione S-transferase 2 (Q03425)
- Dicentrarchus labrax (European seabass) (Morone labrax): Glutathione S-transferase 6.7 (P82607); Glutathione S-transferase 8.2 (P82608)
- Dictyostelium discoideum (Social amoeba): mgst, Probable microsomal glutathione S-transferase (Q54GA9); gsta5, Putative glutathione S-transferase alpha-5 (Q54QV7); gsta3, Putative glutathione S-transferase alpha-3 (Q54VI4; physiological direction left-to-right; by similarity); gsta2-1, Putative glutathione S-transferase alpha-2 (Q556G3); gsta1, Putative glutathione S-transferase alpha-1 (Q55FF3); gsta4, Putative glutathione S-transferase alpha-4 (Q86AU1)
- Dirofilaria immitis (Canine heartworm): Glutathione S-transferase (P46426)
- Drosophila erecta (Fruit fly): GstD1, Glutathione S-transferase 1-1 (P30104)
- Drosophila mauritiana (Fruit fly): GstD1, Glutathione S-transferase 1-1 (P67804)
- Drosophila sechellia (Fruit fly): GstD1, Glutathione S-transferase 1-1 (P30106)
- Drosophila simulans (Fruit fly): GstD1, Glutathione S-transferase 1-1 (P67805)
- Drosophila teissieri (Fruit fly): GstD1, Glutathione S-transferase 1-1 (P30107)
- Drosophila yakuba (Fruit fly): GstD1, Glutathione S-transferase 1-1 (P30108)
- Escherichia coli O157:H7: gstA, Glutathione S-transferase GstA (P0A9D3; by similarity)
- Escherichia coli O6:H1 (strain CFT073 / ATCC 700928 / UPEC): gstB, Glutathione S-transferase GstB (P0ACA8)
- Escovopsis weberi: etpG, Glutathione S-transferase etpG (A0A0M8N8I0; by similarity)
- Euphorbia esula (Leafy spurge): Glutathione S-transferase zeta class (P57108)
- Fasciola hepatica (Liver fluke): Glutathione S-transferase class-mu 26 kDa isozyme 51 (P30112); Glutathione S-transferase class-mu 26 kDa isozyme 47 (P31670); Glutathione S-transferase class-mu 26 kDa isozyme 7 (P31671); Glutathione S-transferase class-mu 26 kDa isozyme 1 (P56598)
- Haemophilus influenzae (strain ATCC 51907 / DSM 11121 / KW20 / Rd): gst, Glutathione S-transferase (P44521)
- Leptosphaeria maculans (Blackleg fungus) (Phoma lingam): sirG, Glutathione S-transferase sirG (Q6Q882; curator inference; PMID:15387811)
- Lucilia cuprina (Green bottle fly) (Australian sheep blowfly): GST1, Glutathione S-transferase 1-1 (P42860)
- Macaca fascicularis (Crab-eating macaque) (Cynomolgus monkey): GSTM2, Glutathione S-transferase Mu 2 (Q9TSM4; physiological direction left-to-right; by similarity); GSTM1, Glutathione S-transferase Mu 1 (Q9TSM5; physiological direction left-to-right; by similarity)
- Macaca fuscata fuscata (Japanese macaque): GSTM3, Glutathione S-transferase Mu 3 (Q9BEA9; physiological direction left-to-right; by similarity); GSTM2, Glutathione S-transferase Mu 2 (Q9BEB0; physiological direction left-to-right; by similarity)
- Macaca mulatta (Rhesus macaque): GSTP1, Glutathione S-transferase P (Q28514; physiological direction left-to-right; by similarity)
- Manduca sexta (Tobacco hawkmoth) (Tobacco hornworm): GST2, Glutathione S-transferase 2 (P46429); GST1, Glutathione S-transferase 1 (P46430)
- Mesocricetus auratus (Golden hamster): Glutathione S-transferase (P30116); GSTM5, Glutathione S-transferase Mu 5 (P86214; physiological direction left-to-right; by similarity); GSTP1, Glutathione S-transferase P (Q60550; physiological direction left-to-right; by similarity)
- Musca domestica (House fly): Gst1, Glutathione S-transferase 1 (P28338); Gst2, Glutathione S-transferase 2 (P46431); Gst3, Glutathione S-transferase 3 (P46432); Gst4, Glutathione S-transferase 4 (P46433); Glutathione S-transferase (P46437)
- Nicotiana plumbaginifolia (Leadwort-leaved tobacco) (Tex-Mex tobacco): MSR-1, Probable glutathione S-transferase MSR-1 (P50471)
- Nicotiana tabacum (Common tobacco): PARA, Probable glutathione S-transferase parA (P25317); PARB, Glutathione S-transferase PARB (P30109; by similarity); APIC, Glutathione S-transferase APIC (P46440; by similarity); PARC, Probable glutathione S-transferase parC (P49332); Probable glutathione S-transferase (Q03662); Probable glutathione S-transferase (Q03663); Probable glutathione S-transferase (Q03664); Probable glutathione S-transferase (Q03666)
- Nothocricetulus migratorius (Gray dwarf hamster) (Cricetulus migratorius): GSTP1, Glutathione S-transferase P (P47954; physiological direction left-to-right; by similarity)
- Onchocerca volvulus: GST2, Glutathione S-transferase 2 (P46427); GST1, Glutathione S-transferase 1 (P46434)
- Oryctolagus cuniculus (Rabbit): Glutathione S-transferase Mu 1 (P46409); Glutathione S-transferase Yc (Q08862); Glutathione S-transferase alpha I (Q08863; physiological direction left-to-right; by similarity)
- Oryza sativa subsp. indica (Rice): GSTU1, Probable glutathione S-transferase GSTU1 (A2XMN2)
- Oryza sativa subsp. japonica (Rice): GSTF1, Probable glutathione S-transferase GSTF1 (O65857); GSTF2, Probable glutathione S-transferase GSTF2 (O82451); GSTU6, Probable glutathione S-transferase GSTU6 (Q06398); GSTU1, Probable glutathione S-transferase GSTU1 (Q10CE7); DHAR1, Probable glutathione S-transferase DHAR1, cytosolic (Q65XA0; curator inference); DHAR2, Probable glutathione S-transferase DHAR2, chloroplastic (Q67UK9; curator inference)
- Penicillium shearii (Eupenicillium shearii): kpbN, Glutathione S-transferase kpbN (P9WEC9; curator inference; PMID:41668438)
- Pichia kudriavzevii (Yeast) (Issatchenkia orientalis): GSTY2, Glutathione S-transferase Y-2 (P30102)
- Plasmodium vivax: GST, Glutathione S-transferase (Q0ZS46; by similarity)
- Plasmodium yoelii yoelii: GST, Glutathione S-transferase (Q7REH6; by similarity)
- Pleuronectes platessa (European plaice): Glutathione S-transferase A (P30568)
- Pongo abelii (Sumatran orangutan) (Pongo pygmaeus abelii): GSTM2, Glutathione S-transferase Mu 2 (Q5R8E8; physiological direction left-to-right; by similarity); GSTP1, Glutathione S-transferase P (Q5R8R5; physiological direction left-to-right; by similarity)
- Populus euphratica (Euphrates poplar): Glutathione S-transferase 1 (P84983; by similarity); Glutathione S-transferase 2 (P84984; by similarity)
- Proteus mirabilis: gstB, Glutathione S-transferase GST-6.0 (P15214)
- Pseudomonas aeruginosa (strain ATCC 15692 / DSM 22644 / CIP 104116 / JCM 14847 / LMG 12228 / 1C / PRS 101 / PAO1): fosA, Glutathione transferase FosA (Q9I4K6)
- Scedosporium apiospermum (Pseudallescheria apiosperma): BoyG, Glutathione S-transferase BoyG (A0A084GDU7; by similarity)
- Schistosoma bovis (Blood fluke): Glutathione S-transferase class-mu 28 kDa isozyme (P30114; by similarity)
- Schistosoma japonicum (Blood fluke): Glutathione S-transferase class-mu 26 kDa isozyme (P08515); Glutathione S-transferase class-mu 28 kDa isozyme (P26624)
- Schistosoma mansoni (Blood fluke): GST28, Glutathione S-transferase class-mu 28 kDa isozyme (P09792); Glutathione S-transferase class-mu 26 kDa isozyme (P15964); Smp_102070, Glutathione S-transferase class-mu 26 kDa isozyme (P35661)
- Schizosaccharomyces pombe (strain 972 / ATCC 24843) (Fission yeast): SPBC460.02c, Translation elongation factor, glutathione S-transferase (B5BP46); gst2, Glutathione S-transferase 2 (O59827); SPCC1183.02, Putative glutathione S-transferase C1183.02 (O74830); gst4, Glutathione S-transferase omega-like 2 (O94524); gst3, Glutathione S-transferase 3 (Q9P6M1); gst1, Glutathione S-transferase 1 (Q9Y7Q2)
- Serratia marcescens: Glutathione S-transferase GST-7.3 (P22416); fosA, Glutathione transferase FosA (Q56415)
- Shigella flexneri: gstB, Glutathione S-transferase GstB (P0ACA9)
- Silene vulgaris (Bladder campion) (Silene cucubalus): GST, Glutathione S-transferase (Q04522)
- Solanum tuberosum (Potato): PRP1, Probable glutathione S-transferase (P32111)
- Sus scrofa (Pig): Glutathione S-transferase alpha M14 (P51781; physiological direction left-to-right; by similarity); MGST1, Microsomal glutathione S-transferase 1 (P79382; physiological direction left-to-right; by similarity); GSTP1, Glutathione S-transferase P (P80031; physiological direction left-to-right; by similarity); GSTO1, Glutathione S-transferase omega-1 (Q9N1F5; by similarity)
- Triticum aestivum (Wheat): GSTZ1, Glutathione S-transferase (O04437); GSTA1, Glutathione S-transferase 1 (P30110); GSTA2, Glutathione S-transferase 2 (P30111)
- Xanthomonas campestris pv. campestris (strain ATCC 33913 / DSM 3586 / NCPPB 528 / LMG 568 / P 25): gst, Glutathione S-transferase GST-4.5 (P45875)

Literature: PMID:1540159, PMID:1567427, PMID:15970797, PMID:21106529, PMID:8433974, PMID:11695986, PMID:11672424, PMID:10824118, PMID:16549767, PMID:17226937, PMID:16548513, PMID:10783391, PMID:4436300, PMID:22522127, PMID:345769, PMID:11511179, PMID:9323136, PMID:18028863
